Reaction catalysed:
- a globoside Gb3Cer (d18:1(4E)) + UDP-N-acetyl-alpha-D-galactosamine = a globoside Gb4Cer (d18:1(4E)) + UDP + H(+)
Rhea reactions: a globoside Gb3Cer (d18:1(4E)) + UDP-N-acetyl-alpha-D-galactosamine = a globoside Gb4Cer (d18:1(4E)) + UDP + H(+) (RHEA:22252)
Cofactors recorded on its proteins: Mg(2+) (6)
Pathways recorded on its proteins:
- Protein modification; protein glycosylation (6)

Swiss-Prot proteins (6 in 6 organisms):
- Homo sapiens (Human): B3GALNT1 (O75752)
- Mus musculus (Mouse): B3galnt1 (Q920V1)
- Mus spicilegus (Mound-building mouse): B3galnt1 (Q793U7)
- Pongo abelii (Sumatran orangutan) (Pongo pygmaeus abelii): B3GALNT1 (Q5RAL7)
- Rattus norvegicus (Rat): B3galnt1 (Q6AY39)
- Sus scrofa (Pig): B3GALNT1 (Q864U6)

This is EC 2.4.1.79, globotriaosylceramide 3-beta-N-acetylgalactosaminyltransferase.
Other names: beta3GalNAc-T1; galactosylgalactosylglucosylceramide beta-D-acetylgalactosaminyltransferase; globoside synthase; globoside synthetase; uridine diphosphoacetylgalactosamine-galactosylgalactosylglucosylceramide acetylgalactosaminyltransferase
Class: Transferases (EC 2.-.-.-) > Glycosyltransferases (EC 2.4.-.-) > Hexosyltransferases (EC 2.4.1.-)
Comments:
- Globoside is a neutral glycosphingolipid in human erythrocytes and has blood-group-P-antigen activity.
- UDP-GalNAc is the only sugar donor that is used efficiently by the enzyme: UDP-Gal and UDP-GlcNAc result in very low enzyme activity.
- Lactosylceramide, globoside and gangliosides GM3 and GD3 are not substrates.
